Organism: Saccharomyces cerevisiae S288C
Source: Saccharomyces Genome Database (part 1 of 3)

Targets (747):
- MDM10 (YAL010C), Mdm10p: chromatin immunoprecipitation-chip, cellular response to heat
- ATS1 (YAL020C), Ats1p: chromatin immunoprecipitation-chip, cellular response to heat
- CCR4 (YAL021C), CCR4-NOT core exoribonuclease subunit CCR4: chromatin immunoprecipitation-chip, cellular response to heat
- SNC1 (YAL030W), SNAP receptor SNC1: chromatin immunoprecipitation-chip, cellular response to heat
- PRP45 (YAL032C), mRNA splicing protein PRP45: chromatin immunoprecipitation-chip, cellular response to heat
- CYC3 (YAL039C), holocytochrome c synthase CYC3: chromatin immunoprecipitation-chip, cellular response to heat
- CDC24 (YAL041W), Rho family guanine nucleotide exchange factor CDC24: chromatin immunoprecipitation-chip, cellular response to heat
- ERV46 (YAL042W), retrograde cargo receptor ERV46: chromatin immunoprecipitation-chip, cellular response to heat
- PTA1 (YAL043C), RNA-processing protein PTA1: chromatin immunoprecipitation-chip, cellular response to heat
- BOL1 (YAL044W-A), Bol1p: chromatin immunoprecipitation-chip, cellular response to heat
- BOL3 (YAL046C), Bol3p: chromatin immunoprecipitation-chip, cellular response to heat
- SPC72 (YAL047C), gamma-tubulin complex subunit SPC72: chromatin immunoprecipitation-chip, cellular response to heat
- GDH3 (YAL062W), glutamate dehydrogenase (NADP(+)) GDH3: chromatin immunoprecipitation-chip, cellular response to heat
- YAL064W-B, uncharacterized protein: chromatin immunoprecipitation-chip, cellular response to heat
- YAL065C, uncharacterized protein: chromatin immunoprecipitation-chip, cellular response to heat
- BUD14 (YAR014C), protein phosphatase regulator BUD14: chromatin immunoprecipitation-chip, cellular response to heat
- YAR035C-A, uncharacterized protein: chromatin immunoprecipitation-chip, cellular response to heat
- YAT1 (YAR035W), carnitine O-acetyltransferase YAT1: chromatin immunoprecipitation-chip, cellular response to heat
- YAR064W, uncharacterized protein: chromatin immunoprecipitation-chip, cellular response to heat
- YAR068W, uncharacterized protein: chromatin immunoprecipitation-chip, cellular response to heat
- YAR075W: chromatin immunoprecipitation-chip, cellular response to heat
- ACH1 (YBL015W), acetyl-CoA hydrolase: chromatin immunoprecipitation-chip, cellular response to heat
- RPL19B (YBL027W), 60S ribosomal protein eL19 RPL19B: chromatin immunoprecipitation-chip, cellular response to heat
- PET9 (YBL030C), ADP/ATP carrier protein PET9: chromatin immunoprecipitation-chip, cellular response to heat
- HEK2 (YBL032W), Hek2p: chromatin immunoprecipitation-chip, cellular response to heat
- RIB1 (YBL033C), GTP cyclohydrolase II: chromatin immunoprecipitation-chip, cellular response to heat
- YBL055C, 3'-5'-exodeoxyribonuclease: chromatin immunoprecipitation-chip, cellular response to heat
- SHP1 (YBL058W), protein phosphatase regulator SHP1: chromatin immunoprecipitation-chip, cellular response to heat
- AST1 (YBL069W), Ast1p: chromatin immunoprecipitation-chip, cellular response to heat
- SSA3 (YBL075C), Hsp70 family ATPase SSA3: chromatin immunoprecipitation-chip, cellular response to heat
- PAU9 (YBL108C-A), seripauperin PAU9: chromatin immunoprecipitation-chip, cellular response to heat
- RER2 (YBR002C), ditrans,polycis-polyprenyl diphosphate synthase: chromatin immunoprecipitation-chip, cellular response to heat
- CHS3 (YBR023C), chitin synthase CHS3: chromatin immunoprecipitation-chip, cellular response to heat
- ETR1 (YBR026C), enoyl-: chromatin immunoprecipitation-chip, cellular response to heat
- CDS1 (YBR029C), phosphatidate cytidylyltransferase: chromatin immunoprecipitation-chip, cellular response to heat
- EDS1 (YBR033W), Eds1p: chromatin immunoprecipitation-chip, cellular response to heat
- PDX3 (YBR035C), pyridoxamine-phosphate oxidase PDX3: chromatin immunoprecipitation-chip, cellular response to heat
- NRG2 (YBR066C), Nrg2p: chromatin immunoprecipitation-chip, cellular response to heat
- HSP26 (YBR072W), chaperone protein HSP26: chromatin immunoprecipitation-chip, cellular response to heat
- RDH54 (YBR073W), DNA-dependent ATPase RDH54: chromatin immunoprecipitation-chip, cellular response to heat
- RPL19A (YBR084C-A), 60S ribosomal protein eL19 RPL19A: chromatin immunoprecipitation-chip, cellular response to heat
- TIM12 (YBR091C), Tim12p: chromatin immunoprecipitation-chip, cellular response to heat
- VPS15 (YBR097W), ubiquitin-binding serine/threonine protein kinase VPS15: chromatin immunoprecipitation-chip, cellular response to heat
- CYC8 (YBR112C), transcription regulator CYC8: chromatin immunoprecipitation-chip, cellular response to heat
- TKL2 (YBR117C), transketolase TKL2: chromatin immunoprecipitation-chip, cellular response to heat
- TPS1 (YBR126C), alpha,alpha-trehalose-phosphate synthase (UDP-forming) TPS1: chromatin immunoprecipitation-chip, cellular response to heat
- VMA2 (YBR127C), H(+)-transporting V1 sector ATPase subunit B: chromatin immunoprecipitation-chip, cellular response to heat
- AGP2 (YBR132C), Agp2p: chromatin immunoprecipitation-chip, cellular response to heat
- HSL7 (YBR133C), protein arginine N-methyltransferase: chromatin immunoprecipitation-chip, cellular response to heat
- CKS1 (YBR135W), cyclin-dependent protein kinase regulatory subunit CKS1: chromatin immunoprecipitation-chip, cellular response to heat
- ADH5 (YBR145W), alcohol dehydrogenase ADH5: chromatin immunoprecipitation-chip, cellular response to heat
- CDC28 (YBR160W), cyclin-dependent serine/threonine-protein kinase CDC28: chromatin immunoprecipitation-chip, cellular response to heat
- EXO5 (YBR163W), Exo5p: chromatin immunoprecipitation-chip, cellular response to heat
- UMP1 (YBR173C), Ump1p: chromatin immunoprecipitation-chip, cellular response to heat
- YBR196C-B, uncharacterized protein: chromatin immunoprecipitation-chip, cellular response to heat
- SDS24 (YBR214W), Sds24p: chromatin immunoprecipitation-chip, cellular response to heat
- YBR219C, uncharacterized protein: chromatin immunoprecipitation-chip, cellular response to heat
- PCS60 (YBR222C), Pcs60p: chromatin immunoprecipitation-chip, cellular response to heat
- YBR225W, uncharacterized protein: chromatin immunoprecipitation-chip, cellular response to heat
- MCX1 (YBR227C), Mcx1p: chromatin immunoprecipitation-chip, cellular response to heat
- ROT2 (YBR229C), glucan 1,3-alpha-glucosidase ROT2: chromatin immunoprecipitation-chip, cellular response to heat
- OM14 (YBR230C), Om14p: chromatin immunoprecipitation-chip, cellular response to heat
- PRP5 (YBR237W), DEAD-box RNA helicase PRP5: chromatin immunoprecipitation-chip, cellular response to heat
- GPX2 (YBR244W), glutathione peroxidase GPX2: chromatin immunoprecipitation-chip, cellular response to heat
- MIC12 (YBR262C), Mic12p: chromatin immunoprecipitation-chip, cellular response to heat
- SHM1 (YBR263W), glycine hydroxymethyltransferase SHM1: chromatin immunoprecipitation-chip, cellular response to heat
- REI1 (YBR267W), Rei1p: chromatin immunoprecipitation-chip, cellular response to heat
- PPS1 (YBR276C), tyrosine/serine/threonine protein phosphatase PPS1: chromatin immunoprecipitation-chip, cellular response to heat
- MAL33 (YBR297W), transcription factor MAL33: chromatin immunoprecipitation-chip, cellular response to heat
- VMA9 (YCL005W-A), H(+)-transporting V0 sector ATPase subunit e: chromatin immunoprecipitation-chip, cellular response to heat
- ILV6 (YCL009C), acetolactate synthase regulatory subunit: chromatin immunoprecipitation-chip, cellular response to heat
- BUD3 (YCL014W), Bud3p: chromatin immunoprecipitation-chip, cellular response to heat
- HIS4 (YCL030C), trifunctional histidinol dehydrogenase/phosphoribosyl-AMP cyclohydrolase/phosphoribosyl-ATP diphosphatase: chromatin immunoprecipitation-chip, cellular response to heat
- RRP7 (YCL031C), Rrp7p: chromatin immunoprecipitation-chip, cellular response to heat
- STE50 (YCL032W), Ste50p: chromatin immunoprecipitation-chip, cellular response to heat
- SRO9 (YCL037C), Sro9p: chromatin immunoprecipitation-chip, cellular response to heat
- GLK1 (YCL040W), glucokinase: chromatin immunoprecipitation-chip, cellular response to heat
- EMC1 (YCL045C), Emc1p: chromatin immunoprecipitation-chip, cellular response to heat
- MRC1 (YCL061C), chromatin-modulating protein MRC1: chromatin immunoprecipitation-chip, cellular response to heat
- GEX1 (YCL073C), glutathione exchanger: chromatin immunoprecipitation-chip, cellular response to heat
- SAT4 (YCR008W), serine/threonine protein kinase SAT4: chromatin immunoprecipitation-chip, cellular response to heat
- PGK1 (YCR012W), phosphoglycerate kinase: chromatin immunoprecipitation-chip, cellular response to heat
- RIM1 (YCR028C-A), Rim1p: chromatin immunoprecipitation-chip, cellular response to heat
- RRT12 (YCR045C), Rrt12p: chromatin immunoprecipitation-chip, cellular response to heat
- IMG1 (YCR046C), mitochondrial 54S ribosomal protein bL19m IMG1: chromatin immunoprecipitation-chip, cellular response to heat
- ARE1 (YCR048W), sterol acyltransferase: chromatin immunoprecipitation-chip, cellular response to heat
- ACL1 (YCR051W), ribosomal protein chaperone ACL1: chromatin immunoprecipitation-chip, cellular response to heat
- RSC6 (YCR052W), Rsc6p: chromatin immunoprecipitation-chip, cellular response to heat
- THR4 (YCR053W), threonine synthase THR4: chromatin immunoprecipitation-chip, cellular response to heat
- PWP2 (YCR057C), snoRNA-binding rRNA-processing protein PWP2: chromatin immunoprecipitation-chip, cellular response to heat
- YIH1 (YCR059C), Yih1p: chromatin immunoprecipitation-chip, cellular response to heat
- TAH1 (YCR060W), Tah1p: chromatin immunoprecipitation-chip, cellular response to heat
- CPR4 (YCR069W), peptidylprolyl isomerase family protein CPR4: chromatin immunoprecipitation-chip, cellular response to heat
- IMG2 (YCR071C), mitochondrial 54S ribosomal protein mL49 IMG2: chromatin immunoprecipitation-chip, cellular response to heat
- RSA4 (YCR072C), Rsa4p: chromatin immunoprecipitation-chip, cellular response to heat
- PAT1 (YCR077C), deadenylation-dependent mRNA-decapping factor PAT1: chromatin immunoprecipitation-chip, cellular response to heat
- PTC6 (YCR079W), type 2C protein phosphatase PTC6: chromatin immunoprecipitation-chip, cellular response to heat
- ABP1 (YCR088W), Abp1p: chromatin immunoprecipitation-chip, cellular response to heat
- YCR101C, uncharacterized protein: chromatin immunoprecipitation-chip, cellular response to heat
- ADH7 (YCR105W), NADP-dependent alcohol dehydrogenase: chromatin immunoprecipitation-chip, cellular response to heat
- YCR108C, uncharacterized protein: chromatin immunoprecipitation-chip, cellular response to heat
- PRM7 (YDL038C), pheromone-regulated protein PRM7: chromatin immunoprecipitation-chip, cellular response to heat
- PRM7 (YDL039C), pheromone-regulated protein PRM7: chromatin immunoprecipitation-chip, cellular response to heat
- SIR2 (YDL042C), NAD-dependent histone deacetylase SIR2: chromatin immunoprecipitation-chip, cellular response to heat
- MRP10 (YDL045W-A), mitochondrial 37S ribosomal protein mS37 MRP10: chromatin immunoprecipitation-chip, cellular response to heat
- PMT1 (YDL095W), dolichyl-phosphate-mannose-protein mannosyltransferase PMT1: chromatin immunoprecipitation-chip, cellular response to heat
- BUG1 (YDL099W), Bug1p: chromatin immunoprecipitation-chip, cellular response to heat
- PHO2 (YDL106C), Pho2p: chromatin immunoprecipitation-chip, cellular response to heat
- TMA17 (YDL110C), Tma17p: chromatin immunoprecipitation-chip, cellular response to heat
- YDL124W, aldo-keto reductase superfamily protein: chromatin immunoprecipitation-chip, cellular response to heat
- HNT1 (YDL125C), adenosine 5'-monophosphoramidase: chromatin immunoprecipitation-chip, cellular response to heat
- LYS21 (YDL131W), homocitrate synthase LYS21: chromatin immunoprecipitation-chip, cellular response to heat
- ARF2 (YDL137W), Arf family GTPase ARF2: chromatin immunoprecipitation-chip, cellular response to heat
- CRD1 (YDL142C), cardiolipin synthase: chromatin immunoprecipitation-chip, cellular response to heat
- CCT4 (YDL143W), chaperonin-containing T-complex subunit CCT4: chromatin immunoprecipitation-chip, cellular response to heat
- YDL144C, uncharacterized protein: chromatin immunoprecipitation-chip, cellular response to heat
- CLB3 (YDL155W), B-type cyclin CLB3: chromatin immunoprecipitation-chip, cellular response to heat
- CDC9 (YDL164C), DNA ligase (ATP) CDC9: chromatin immunoprecipitation-chip, cellular response to heat
- NRP1 (YDL167C), Nrp1p: chromatin immunoprecipitation-chip, cellular response to heat
- PAR32 (YDL173W), Par32p: chromatin immunoprecipitation-chip, cellular response to heat
- DLD1 (YDL174C), D-lactate dehydrogenase: chromatin immunoprecipitation-chip, cellular response to heat
- RTN2 (YDL204W), Rtn2p: chromatin immunoprecipitation-chip, cellular response to heat
- GLE1 (YDL207W), nucleoporin GLE1: chromatin immunoprecipitation-chip, cellular response to heat
- YDL211C, uncharacterized protein: chromatin immunoprecipitation-chip, cellular response to heat
- FMP45 (YDL222C), Fmp45p: chromatin immunoprecipitation-chip, cellular response to heat
- MFG1 (YDL233W), Mfg1p: chromatin immunoprecipitation-chip, cellular response to heat
- PHO13 (YDL236W), 4-nitrophenylphosphatase: chromatin immunoprecipitation-chip, cellular response to heat
- ADY3 (YDL239C), Ady3p: chromatin immunoprecipitation-chip, cellular response to heat
- MLG1 (YDR018C), putative acyltransferase: chromatin immunoprecipitation-chip, cellular response to heat
- VTC5 (YDR089W), Vtc5p: chromatin immunoprecipitation-chip, cellular response to heat
- INO2 (YDR123C), Ino2p: chromatin immunoprecipitation-chip, cellular response to heat
- YDR124W, uncharacterized protein: chromatin immunoprecipitation-chip, cellular response to heat
- NUM1 (YDR150W), Num1p: chromatin immunoprecipitation-chip, cellular response to heat
- HSP42 (YDR171W), heat shock protein HSP42: chromatin immunoprecipitation-chip, cellular response to heat
- HMO1 (YDR174W), Hmo1p: chromatin immunoprecipitation-chip, cellular response to heat
- CDC1 (YDR182W), putative lipid phosphatase CDC1: chromatin immunoprecipitation-chip, cellular response to heat
- CCT6 (YDR188W), chaperonin-containing T-complex subunit CCT6: chromatin immunoprecipitation-chip, cellular response to heat
- MSC2 (YDR205W), metal cation transporter MSC2: chromatin immunoprecipitation-chip, cellular response to heat
- UME6 (YDR207C), DNA-binding transcriptional regulator UME6: chromatin immunoprecipitation-chip, cellular response to heat
- COX20 (YDR231C), Cox20p: chromatin immunoprecipitation-chip, cellular response to heat
- CCC2 (YDR270W), Cu(2+)-transporting P-type ATPase CCC2: chromatin immunoprecipitation-chip, cellular response to heat
- PMP3 (YDR276C), Pmp3p: chromatin immunoprecipitation-chip, cellular response to heat
- PFU1 (YDR306C), Pfu1p: chromatin immunoprecipitation-chip, cellular response to heat
- GIC2 (YDR309C), Gic2p: chromatin immunoprecipitation-chip, cellular response to heat
- SKP1 (YDR328C), SCF ubiquitin ligase subunit SKP1: chromatin immunoprecipitation-chip, cellular response to heat
- YDR341C, arginine--tRNA ligase: chromatin immunoprecipitation-chip, cellular response to heat
- EFT2 (YDR385W), elongation factor 2: chromatin immunoprecipitation-chip, cellular response to heat
- HPT1 (YDR399W), hypoxanthine phosphoribosyltransferase: chromatin immunoprecipitation-chip, cellular response to heat
- PDR15 (YDR406W), ATP-binding cassette multidrug transporter PDR15: chromatin immunoprecipitation-chip, cellular response to heat
- DYN2 (YDR424C), dynein light chain: chromatin immunoprecipitation-chip, cellular response to heat
- GPI17 (YDR434W), GPI-anchor transamidase GPI17: chromatin immunoprecipitation-chip, cellular response to heat
- PPM1 (YDR435C), leucine carboxy methyltransferase: chromatin immunoprecipitation-chip, cellular response to heat
- THI74 (YDR438W), Thi74p: chromatin immunoprecipitation-chip, cellular response to heat
- HEH2 (YDR458C), Heh2p: chromatin immunoprecipitation-chip, cellular response to heat
- TRS31 (YDR472W), TRAPP subunit TRS31: chromatin immunoprecipitation-chip, cellular response to heat
- JIP4 (YDR475C), Jip4p: chromatin immunoprecipitation-chip, cellular response to heat
- YDR476C, uncharacterized protein: chromatin immunoprecipitation-chip, cellular response to heat
- PEX29 (YDR479C), Pex29p: chromatin immunoprecipitation-chip, cellular response to heat
- CWC21 (YDR482C), U2-type spliceosomal complex subunit CWC21: chromatin immunoprecipitation-chip, cellular response to heat
- RIB3 (YDR487C), 3,4-dihydroxy-2-butanone-4-phosphate synthase RIB3: chromatin immunoprecipitation-chip, cellular response to heat
- ITR1 (YDR497C), myo-inositol transporter ITR1: chromatin immunoprecipitation-chip, cellular response to heat
- LPP1 (YDR503C), phosphatidate phosphatase LPP1: chromatin immunoprecipitation-chip, cellular response to heat
- EMI1 (YDR512C), Emi1p: chromatin immunoprecipitation-chip, cellular response to heat
- YDR514C, uncharacterized protein: chromatin immunoprecipitation-chip, cellular response to heat
- GRH1 (YDR517W), Grh1p: chromatin immunoprecipitation-chip, cellular response to heat
- EUG1 (YDR518W), protein disulfide isomerase EUG1: chromatin immunoprecipitation-chip, cellular response to heat
- QCR7 (YDR529C), ubiquinol--cytochrome-c reductase subunit 7: chromatin immunoprecipitation-chip, cellular response to heat
- YEA6 (YEL006W), NAD+ transporter: chromatin immunoprecipitation-chip, cellular response to heat
- PMP2 (YEL017C-A), proteolipid ATPase: chromatin immunoprecipitation-chip, cellular response to heat
- GTT3 (YEL017W), Gtt3p: chromatin immunoprecipitation-chip, cellular response to heat
- TCA17 (YEL048C), Tca17p: chromatin immunoprecipitation-chip, cellular response to heat
- RML2 (YEL050C), mitochondrial 54S ribosomal protein uL2m RML2: chromatin immunoprecipitation-chip, cellular response to heat
- PCM1 (YEL058W), phosphoacetylglucosamine mutase PCM1: chromatin immunoprecipitation-chip, cellular response to heat
- SOM1 (YEL059C-A), Som1p: chromatin immunoprecipitation-chip, cellular response to heat
- PRB1 (YEL060C), proteinase B: chromatin immunoprecipitation-chip, cellular response to heat
- YEL077C, Y' element ATP-dependent helicase: chromatin immunoprecipitation-chip, cellular response to heat
- FMP52 (YER004W), Fmp52p: chromatin immunoprecipitation-chip, cellular response to heat
- TIR1 (YER011W), GPI-anchored mannoprotein: chromatin immunoprecipitation-chip, cellular response to heat
- BIM1 (YER016W), microtubule-binding protein BIM1: chromatin immunoprecipitation-chip, cellular response to heat
- AFG3 (YER017C), AAA family ATPase AFG3: chromatin immunoprecipitation-chip, cellular response to heat
- ISC1 (YER019W), inositol phosphosphingolipid phospholipase: chromatin immunoprecipitation-chip, cellular response to heat
- GPA2 (YER020W), guanine nucleotide-binding protein subunit alpha: chromatin immunoprecipitation-chip, cellular response to heat
- GCD11 (YER025W), translation initiation factor eIF2 subunit gamma: chromatin immunoprecipitation-chip, cellular response to heat
- MIG3 (YER028C), Mig3p: chromatin immunoprecipitation-chip, cellular response to heat
- FIR1 (YER032W), Fir1p: chromatin immunoprecipitation-chip, cellular response to heat
- EDC2 (YER035W), Edc2p: chromatin immunoprecipitation-chip, cellular response to heat
- YEN1 (YER041W), crossover junction endodeoxyribonuclease: chromatin immunoprecipitation-chip, cellular response to heat
- MOT2 (YER068W), CCR4-NOT core ubiquitin-protein ligase subunit MOT2: chromatin immunoprecipitation-chip, cellular response to heat
- TDA2 (YER071C), Tda2p: chromatin immunoprecipitation-chip, cellular response to heat
- VTC1 (YER072W), Vtc1p: chromatin immunoprecipitation-chip, cellular response to heat
- YER078W-A, uncharacterized protein: chromatin immunoprecipitation-chip, cellular response to heat
- AIM9 (YER080W), Aim9p: chromatin immunoprecipitation-chip, cellular response to heat
- GET2 (YER083C), GET complex subunit GET2: chromatin immunoprecipitation-chip, cellular response to heat
- SBH1 (YER087C-B), Arf family guanine nucleotide exchange factor SBH1: chromatin immunoprecipitation-chip, cellular response to heat
- DOT6 (YER088C), Dot6p: chromatin immunoprecipitation-chip, cellular response to heat
- AVT6 (YER119C), aspartate/glutamate transporter: chromatin immunoprecipitation-chip, cellular response to heat
- SCS2 (YER120W), phosphatidylinositol-binding protein SCS2: chromatin immunoprecipitation-chip, cellular response to heat
- NSA2 (YER126C), rRNA-processing protein NSA2: chromatin immunoprecipitation-chip, cellular response to heat
- GDI1 (YER136W), Gdi1p: chromatin immunoprecipitation-chip, cellular response to heat
- YER137C, uncharacterized protein: chromatin immunoprecipitation-chip, cellular response to heat
- UBP5 (YER144C), putative ubiquitin-specific protease UBP5: chromatin immunoprecipitation-chip, cellular response to heat
- FTR1 (YER145C), high-affinity iron permease FTR1: chromatin immunoprecipitation-chip, cellular response to heat
- YER152C, 2-aminoadipate transaminase: chromatin immunoprecipitation-chip, cellular response to heat
- PET122 (YER153C), Pet122p: chromatin immunoprecipitation-chip, cellular response to heat
- OXA1 (YER154W), membrane insertase OXA1: chromatin immunoprecipitation-chip, cellular response to heat
- COG3 (YER157W), Golgi transport complex subunit COG3: chromatin immunoprecipitation-chip, cellular response to heat
- GCG1 (YER163C), gamma-glutamylcyclotransferase: chromatin immunoprecipitation-chip, cellular response to heat
- ADK2 (YER170W), adenylate kinase ADK2: chromatin immunoprecipitation-chip, cellular response to heat
- YER175W-A, uncharacterized protein: chromatin immunoprecipitation-chip, cellular response to heat
- YER187W, uncharacterized protein: chromatin immunoprecipitation-chip, cellular response to heat
- YER188C-A, uncharacterized protein: chromatin immunoprecipitation-chip, cellular response to heat
- MSH4 (YFL003C), MutS family protein MSH4: chromatin immunoprecipitation-chip, cellular response to heat
- BLM10 (YFL007W), proteasome activator BLM10: chromatin immunoprecipitation-chip, cellular response to heat
- HSP12 (YFL014W), lipid-binding protein HSP12: chromatin immunoprecipitation-chip, cellular response to heat
- GAT1 (YFL021W), Gat1p: chromatin immunoprecipitation-chip, cellular response to heat
- STE2 (YFL026W), alpha-factor pheromone receptor STE2: chromatin immunoprecipitation-chip, cellular response to heat
- GYP8 (YFL027C), GTPase-activating protein GYP8: chromatin immunoprecipitation-chip, cellular response to heat
- YFL041W-A, uncharacterized protein: chromatin immunoprecipitation-chip, cellular response to heat
- OTU1 (YFL044C), ubiquitin-specific protease OTU1: chromatin immunoprecipitation-chip, cellular response to heat
- AAD16 (YFL057C), pseudo: chromatin immunoprecipitation-chip, cellular response to heat
- YFR006W, putative Xaa-Pro dipeptidase: chromatin immunoprecipitation-chip, cellular response to heat
- YFH7 (YFR007W), Yfh7p: chromatin immunoprecipitation-chip, cellular response to heat
- YFR012W-A, uncharacterized protein: chromatin immunoprecipitation-chip, cellular response to heat
- GSY1 (YFR015C), glycogen (starch) synthase GSY1: chromatin immunoprecipitation-chip, cellular response to heat
- IGD1 (YFR017C), Igd1p: chromatin immunoprecipitation-chip, cellular response to heat
- YFR018C, uncharacterized protein: chromatin immunoprecipitation-chip, cellular response to heat
- RPL2A (YFR031C-A), 60S ribosomal protein uL2 RPL2A: chromatin immunoprecipitation-chip, cellular response to heat
- QCR6 (YFR033C), ubiquinol--cytochrome-c reductase subunit 6: chromatin immunoprecipitation-chip, cellular response to heat
- RSC8 (YFR037C), Rsc8p: chromatin immunoprecipitation-chip, cellular response to heat
- IRC5 (YFR038W), putative ATPase: chromatin immunoprecipitation-chip, cellular response to heat
- RPN12 (YFR052W), proteasome regulatory particle lid subunit RPN12: chromatin immunoprecipitation-chip, cellular response to heat
- HXK1 (YFR053C), hexokinase 1: chromatin immunoprecipitation-chip, cellular response to heat
- PMA1 (YGL008C), H(+)-exporting P2-type ATPase PMA1: chromatin immunoprecipitation-chip, cellular response to heat
- MPO1 (YGL010W), 2-hydroxy-palmitic acid dioxygenase MPO1: chromatin immunoprecipitation-chip, cellular response to heat
- ATE1 (YGL017W), arginyltransferase: chromatin immunoprecipitation-chip, cellular response to heat
- GET1 (YGL020C), GET complex subunit GET1: chromatin immunoprecipitation-chip, cellular response to heat
- STT3 (YGL022W), dolichyl-diphosphooligosaccharide--protein glycosyltransferase subunit STT3: chromatin immunoprecipitation-chip, cellular response to heat
- PIB2 (YGL023C), Pib2p: chromatin immunoprecipitation-chip, cellular response to heat
- TRP5 (YGL026C), tryptophan synthase TRP5: chromatin immunoprecipitation-chip, cellular response to heat
- PYC1 (YGL062W), pyruvate carboxylase 1: chromatin immunoprecipitation-chip, cellular response to heat
- MNP1 (YGL068W), mitochondrial 54S ribosomal protein bL12m MNP1: chromatin immunoprecipitation-chip, cellular response to heat
- RPB9 (YGL070C), DNA-directed RNA polymerase II core subunit RPB9: chromatin immunoprecipitation-chip, cellular response to heat
- YGK1 (YGL101W), 5'-deoxynucleotidase: chromatin immunoprecipitation-chip, cellular response to heat
- RPL28 (YGL103W), 60S ribosomal protein uL15 RPL28: chromatin immunoprecipitation-chip, cellular response to heat
- YGL108C, uncharacterized protein: chromatin immunoprecipitation-chip, cellular response to heat
- TAF6 (YGL112C), TATA-binding protein-associated factor TAF6: chromatin immunoprecipitation-chip, cellular response to heat
- SOH1 (YGL127C), mediator complex subunit SOH1: chromatin immunoprecipitation-chip, cellular response to heat
- RSM23 (YGL129C), mitochondrial 37S ribosomal protein mS29 RSM23: chromatin immunoprecipitation-chip, cellular response to heat

Regulator: MED4
Regulator gene: YOR174W, Med4p
